protein N-terminal monomethyltransferase
EC 2.1.1.299
Class: Transferases > Transferring one-carbon groups > Methyltransferases
Systematic name: S-adenosyl-L-methionine:N-terminal-(A,P,S)PK-[protein] monomethyltransferase
Also called: NRMT2 (gene name); METTL11B (gene name); N-terminal monomethylase

Reaction:
  S-adenosyl-L-methionine + N-terminal-(A,P,S)PK-[protein] = S-adenosyl-L-homocysteine + N-terminal-N-methyl-N-(A,P,S)PK-[protein]

Substrates:
  S-adenosyl-L-methionine; N-terminal-(A,P,S)PK-[protein]

Products:
  S-adenosyl-L-homocysteine; N-terminal-N-methyl-N-(A,P,S)PK-[protein]

Comment:
  This enzyme methylates the N-terminus of target proteins containing the N-terminal motif [Ala/Pro/Ser]-Pro-Lys after the initiator L-methionine is cleaved. In contrast to EC 2.1.1.244, protein N-terminal methyltransferase, the protein only adds one methyl group to the N-terminal.

Orthologs:
  protein N-terminal monomethyltransferase (NTM1B, METTL11B, K19579): human NTMT2

History:
  EC 2.1.1.299 created 2014

References:
  Petkowski JJ et al. NRMT2 is an N-terminal monomethylase that primes for its homologue NRMT1. Biochem J 456:453-62 (2013) PMID:24090352
